A mathematical model (Mus musculus)

Compartments: Duodenum (size 3.84615e-05) BTO:0000365; RBC (size 0.00079) BTO:0000424; Spleen (size 6.73077e-05) BTO:0001281; Liver (size 0.0011619) BTO:0000759; Plasma (size 0.0013) BTO:0000131; RestOfBody (size 0.0196948); BoneMarrow (size 0.000214286) BTO:0000141

Species
- FeDuo [Duodenum]: initial 0.0117591; CHEBI:24875
- FeRBC [RBC]: initial 0.03798; CHEBI:24875
- FeSpleen [Spleen]: initial 0.0039424; CHEBI:24875
- FeLiver [Liver]: initial 0.00200011; CHEBI:24875
- Tf [Plasma]: initial 1.58218e-05; UniProt Q921I1 Tf
- Hepcidin [Plasma]: initial 2.30017e-08; fixed; UniProt Q9EQ21 Hamp
- Fe2Tf [Plasma]: initial 1.35248e-05; CHEBI:29034; UniProt Q921I1 Tf
- Fe1Tf [Plasma]: initial 9.35335e-06; UniProt Q921I1 Tf; CHEBI:29034
- NTBI [Plasma]: initial 3.33112e-08; CHEBI:24875
- FeRest [RestOfBody]: initial 0.000286842; CHEBI:24875
- FeOutside [RestOfBody]: initial 0; fixed; CHEBI:24875
- FeBM [BoneMarrow]: initial 0.00303784; CHEBI:24875

Reactions
1. Diet: (nothing) => FeDuo [Duodenum]
   rate = Duodenum * Constant_flux__irreversible(vDiet)
   NCIT:C15222
2. HepcidinSynthesis: (nothing) => Hepcidin [Plasma]
   rate = Plasma * Constant_flux__irreversible(v)
   with v = 1.7393e-08
   NCIT:C61408
3. HepcidinDecay: Hepcidin [Plasma] => (nothing)
   rate = Plasma * k1 * Hepcidin
   with k1 = 0.75616
   NCIT:C75947
4. Duo_NTBI: FeDuo [Duodenum] => NTBI [Plasma]
   modifier: Hepcidin [Plasma] (lowers the rate)
   rate = non_competitive_inhibition(VDuoNTBI, Duodenum, FeDuo, Km, Hepcidin, Ki)
   GO:0006826
5. Fe2Tf_BM: Fe2Tf [Plasma] => 2 FeBM [BoneMarrow] + Tf [Plasma]
   rate = mass_action__dif_compartments__explicit_volume___1(kInBM, Plasma, Fe2Tf)
   GO:0006826
6. RBC_Spleen: FeRBC [RBC] => FeSpleen [Spleen]
   rate = mass_action__dif_compartments__explicit_volume___1(vRBCSpleen, RBC, FeRBC)
   GO:0006826
7. Spleen_NTBI: FeSpleen [Spleen] => NTBI [Plasma]
   modifier: Hepcidin [Plasma] (lowers the rate)
   rate = non_competitive_inhibition(VSpleenNTBI, Spleen, FeSpleen, Km, Hepcidin, Ki)
   GO:0006826
8. Liver_NTBI: FeLiver [Liver] => NTBI [Plasma]
   modifier: Hepcidin [Plasma] (lowers the rate)
   rate = non_competitive_inhibition(VLiverNTBI, Liver, FeLiver, Km, Hepcidin, Ki)
   GO:0006826
9. NTBI_Fe1Tf: NTBI [Plasma] + Tf [Plasma] => Fe1Tf [Plasma]
   rate = Plasma * kNTBI_Fe1Tf * NTBI * Tf
   GO:0005488
10. DuoLoss: FeDuo [Duodenum] => FeOutside [RestOfBody]
   rate = mass_action__dif_compartments__explicit_volume___1(kDuoLoss, Duodenum, FeDuo)
   NCIT:C25559
11. Fe2Tf_Liver: Fe2Tf [Plasma] => 2 FeLiver [Liver] + Tf [Plasma]
   rate = mass_action__dif_compartments__explicit_volume___1(kInLiver, Plasma, Fe2Tf)
   GO:0006826
12. Fe2Tf_Rest: Fe2Tf [Plasma] => 2 FeRest [RestOfBody] + Tf [Plasma]
   rate = mass_action__dif_compartments__explicit_volume___1(kInRest, Plasma, Fe2Tf)
   GO:0006826
13. RestLoss: FeRest [RestOfBody] => FeOutside [RestOfBody]
   rate = RestOfBody * kRestLoss * FeRest
   NCIT:C25559
14. Fe2Tf_Duo: Fe2Tf [Plasma] => 2 FeDuo [Duodenum] + Tf [Plasma]
   rate = mass_action__dif_compartments__explicit_volume___1(kInDuo, Plasma, Fe2Tf)
   GO:0006826
15. Rest_NTBI: FeRest [RestOfBody] => NTBI [Plasma]
   modifier: Hepcidin [Plasma] (lowers the rate)
   rate = non_competitive_inhibition(VRestNTBI, RestOfBody, FeRest, Km, Hepcidin, Ki)
   GO:0006826
16. Fe1Tf_Fe2Tf: Fe1Tf [Plasma] + NTBI [Plasma] => Fe2Tf [Plasma]
   rate = Plasma * kFe1Tf_Fe2Tf * Fe1Tf * NTBI
   GO:0005488
17. Fe1Tf_Liver: Fe1Tf [Plasma] => FeLiver [Liver] + Tf [Plasma]
   rate = mass_action__dif_compartments__explicit_volume___1(kInLiver, Plasma, Fe1Tf)
   GO:0006826
18. Fe1Tf_BM: Fe1Tf [Plasma] => FeBM [BoneMarrow] + Tf [Plasma]
   rate = mass_action__dif_compartments__explicit_volume___1(kInBM, Plasma, Fe1Tf)
   GO:0006826
19. Fe1Tf_Rest: Fe1Tf [Plasma] => FeRest [RestOfBody] + Tf [Plasma]
   rate = mass_action__dif_compartments__explicit_volume___1(kInRest, Plasma, Fe1Tf)
   GO:0006826
20. Fe1Tf_Duo: Fe1Tf [Plasma] => FeDuo [Duodenum] + Tf [Plasma]
   rate = mass_action__dif_compartments__explicit_volume___1(kInDuo, Plasma, Fe1Tf)
   GO:0006826
21. BM_RBC: FeBM [BoneMarrow] => FeRBC [RBC]
   rate = mass_action__dif_compartments__explicit_volume___1(kInRBC, BoneMarrow, FeBM)
   GO:0006826
22. BM_Spleen: FeBM [BoneMarrow] => FeSpleen [Spleen]
   rate = mass_action__dif_compartments__explicit_volume___1(kBMSpleen, BoneMarrow, FeBM)
   GO:0006826

Rules and equations
- Total_Fe__particle = FeDuo * Avogadro * Duodenum + FeLiver * Avogadro * Liver + FeSpleen * Avogadro * Spleen + FeRBC * Avogadro * RBC + FeRest * Avogadro * RestOfBody + 2 * Fe2Tf * Avogadro * Plasma + Fe1Tf * Avogadro * Plasma + NTBI * Avogadro * Plasma + FeBM * Avogadro * BoneMarrow
- Total_Fe__conc = (FeDuo * Avogadro * Duodenum + FeLiver * Avogadro * Liver + FeSpleen * Avogadro * Spleen + FeRBC * Avogadro * RBC + FeRest * Avogadro * RestOfBody + 2 * Fe2Tf * Avogadro * Plasma + Fe1Tf * Avogadro * Plasma + NTBI * Avogadro * Plasma + FeBM * Avogadro * BoneMarrow) / (ModelValue_28 * (Duodenum + Liver + Plasma + RBC + RestOfBody + Spleen))
- FePlasma__particle = 2 * Fe2Tf * Avogadro * Plasma + Fe1Tf * Avogadro * Plasma + NTBI * Avogadro * Plasma
- Total_Fe__g = Total_Fe__particle * 55.845 / ModelValue_28
- Total_Tf__particle = Tf * Avogadro * Plasma + Fe1Tf * Avogadro * Plasma + Fe2Tf * Avogadro * Plasma
- Total_Tf__conc = Total_Tf__particle / (ModelValue_28 * Plasma)
- Total_Tf__mg_ml = Total_Tf__conc * 80
- FePlasma_conc = FePlasma__particle / (Plasma * ModelValue_28)
- TfSaturation = 100 * (2 * Fe2Tf * Avogadro * Plasma + Fe1Tf * Avogadro * Plasma) / (2 * (Tf * Avogadro * Plasma + Fe2Tf * Avogadro * Plasma + Fe1Tf * Avogadro * Plasma))

Functions
- Constant_flux__irreversible(v) = v
- mass_action__dif_compartments__explicit_volume___1(k, VolCompart, Substrate) = k * Substrate * VolCompart
- non_competitive_inhibition(v, volume, substrate, Km, noncompet_inhib, Ki) = v * volume * substrate / ((Km + substrate) * (1 + noncompet_inhib / Ki))

Parameters
kNTBI_Fe1Tf = 1.08432e+09; kInDuo = 0.0689984; kInLiver = 2.97791; kInRBC = 1.08448; kInRest = 6.16356; Km = 0.0159421; Ki = 1e-09; kFe1Tf_Fe2Tf = 1.08432e+09; VDuoNTBI = 0.200242; VLiverNTBI = 0.0261148; VSpleenNTBI = 1.3422; VRestNTBI = 0.0109451
kDuoLoss = 0.0270113; vRBCSpleen = 0.0235286; kRestLoss = 0.0235332; kInBM = 15.7691; kBMSpleen = 0.061903; vDiet = 0.00377422; quantity_to_number_factor (quantity to number factor) = 6.02214e+23; Avogadro = 6.02214e+23; ModelValue_28 (Initial for Avogadro) = 6.02214e+23

Initial assignments
- ModelValue_28 = Avogadro

Events
- event: when time > 0, set Hepcidin = 1.1e-07

This is Mouse Iron Distribution - Adequate iron diet (No Tracer) (BioModels BIOMD0000000736).

Organism: Mus musculus
Publication: PMID 28521769
Annotated as: GO:0055072

Mouse Iron Distribution Dynamics
Dynamic model of iron distribution in mice. This model includes only normal iron with the parameters that fit the data from Lopes et al. 2010 for mice fed an adequate iron diet.
This model does not include the radioiron tracer species. It is appropriate to study the properties in conditions where no tracers are used (for example for steady state analysis).